Relations of Homo sapiens S100A3 in Comparative Toxicogenomics Database, through Pathway Commons

S100A3 is affected by (-)-epigallocatechin 3-gallate [PMID 22079256]; 5-aza-2'-deoxycytidine [PMID 17579622, 17785578, 17891453]; 5-fluorouracil [PMID 15352031]; N(alpha)-methyl-L-tryptophan [PMID 31054353]; N-nitrosodiethylamine [PMID 21527772]; aflatoxin B1 [PMID 21632981, 21641981]; aristolochic acid A [PMID 33212167]; benzo[a]pyrene [PMID 21632981, 21871943, 22316170, 27901495, 32234424]; bis(2-ethylhexyl) phthalate [PMID 31163220]; bisphenol A [PMID 25181051, 29275510, 32156529]; butanal [PMID 26079696]; calcitriol [PMID 16002434]; cobalt dichloride [PMID 19376846]; copper(II) sulfate [PMID 19549813]; cyclosporin A [PMID 25562108]; ethylparaben [PMID 37690743]; fulvestrant [PMID 31601247]; ivermectin [PMID 32959892]; lithium chloride [PMID 23527032]; maleic acid [PMID 28392987]; obeticholic acid [PMID 27939613]; paracetamol [PMID 29067470, 33387578]; potassium chromate [PMID 22079256]; quercetin [PMID 21632981]; silicon dioxide [PMID 23806026, 25895662].
S100A3 is affected by sodium arsenite [PMID 22714537]; temozolomide [PMID 31758290]; tert-butyl hydroperoxide [PMID 15336504]; trichostatin A [PMID 17891453]; valproic acid [PMID 23179753, 25979313, 29154799]; zoledronic acid [PMID 24714768].